Natural Products of Marine Origin for the Treatment of Colorectal and Pancreatic Cancers: Mechanisms and Potential
Natural Products of Marine Origin for the Treatment of Colorectal and Pancreatic Cancers: Mechanisms and Potential. Nasrin Fares Amer, et al. Int J Mol Sci. 2022 Jul;23(14):8048. PMC9323154, F1

Three major pathways that induce stimuli that activate the caspase apoptosis pathway: (A) Mitochondrial pathway (intrinsic); (B) Caspase pathway; (C) CTL/NK dependent pathway. Bcl-extra-large (Bcl-xL); Bcl-2-associated X protein (Bax); Bcl-2-antagonist/killer (Bak); Bcl-2 associated agonist of cell death (Bad); Bcl-2 interacting mediator of cell death (Bim); Bcl-2 homology-3 (BH3); BH3-interacting domain death agonist (Bid); Apoptosis protease-activating factor-1 (Apaf-1); Deoxyadenosine triphosphate (dATP); Death-inducing signaling complex (DISC); FAS- associated death domain protein (FADD); TNF receptor 1 (TNFR1); TNF-related apoptosis-inducing ligand receptors (TRAIL); inhibitor of apoptosis protein (IAP); Second mitochondria-derived activator of caspases (SMAC); Cytotoxic T lymphocytes/natural killer cells (CTL/NK).

Text mining of the figure suggests these Homo sapiens genes: BAD, BID, BAX, FAS, FADD
